Reaction: iodide (MNXM1371248) + 3,3',5-triiodothyronamine (MNXM8091) + Acceptor (MNXM8975) = a reduced two electron carrier (MNXM36) + 3,3',5,5'-tetraiodothyronamine (MNXM9943)
Not balanced or not checked.
Compounds:
- iodide (MNXM1371248; chebi:16382), I, charge -1, SMILES [I-]
- 3,3',5-triiodothyronamine (MNXM8091; chebi:233426), C14H13I3NO2, charge 1, SMILES [NH3+]CCC1=CC(I)=C(OC2=CC=C(O)C(I)=C2)C(I)=C1
- Acceptor (MNXM8975; keggC:C00028)
- a reduced two electron carrier (MNXM36; metacycM:Donor-H2), H4*, charge 0, SMILES [H][*]([H])([H])[H]
- 3,3',5,5'-tetraiodothyronamine (MNXM9943; chebi:233344), C14H12I4NO2, charge 1, SMILES [NH3+]CCC1=CC(I)=C(OC2=CC(I)=C(O)C(I)=C2)C(I)=C1

The same reaction in each source database:
- MetaCyc: 3,3',5,5'-tetraiodothyronamine + a reduced two electron carrier => 3,3',5-triiodothyronamine + an oxidized electron carrier + iodide + H+
- ModelSEED: 3,3',5,5'-tetraiodothyronamine + Donor-H2 = H+ + I- + Acceptor + 3,3',5-triiodothyronamine

Names: 3,3',5,5'-tetraiodothyronamine 5'-deiodinase; RXN-12043.c

Source identifiers: MetaCyc RXN-12043, ModelSEED rxn22344
MetaNetX MNXR117310
